Pathway: 7,8-dihydroneopterin triphosphate biosynthesis
Organism: Campylobacter jejuni subsp. doylei (strain ATCC BAA-1458 / RM4099 / 269.97)

Class: Cofactor biosynthesis

Sub-pathway: 7,8-dihydroneopterin triphosphate from GTP
Step 1 of 1: GTP cyclohydrolase 1, gene folE (JJD26997_0204), UniProt A7H1R1, EC 3.5.4.16
  GTP + H2O = 7,8-dihydroneopterin 3'-triphosphate + formate + H(+) [RHEA:17473]
  Evidence for the pathway: by sequence model
